Organism: Burkholderia mallei (strain ATCC 23344)

Sub-pathway: heme O from protoheme
Step 1 of 1: Protoheme IX farnesyltransferase, gene ctaB (BMA3188), UniProt Q62F61, EC 2.5.1.141
  heme b + (2E,6E)-farnesyl diphosphate + H2O = Fe(II)-heme o + diphosphate [RHEA:28070]
  Location: Cell inner membrane; Multi-pass membrane protein
  Function: Converts heme B (protoheme IX) to heme O by substitution of the vinyl group on carbon 2 of heme B porphyrin ring with a hydroxyethyl farnesyl side group.
  Evidence for the pathway: by sequence model

Pathway: heme O biosynthesis (porphyrin-containing compound metabolism) in Burkholderia mallei (strain ATCC 23344).
